Organism: Mus musculus (Mouse)

Sub-pathway: succinyl-CoA from propanoyl-CoA
Step 1 of 3: Propionyl-CoA carboxylase alpha chain, mitochondrial, gene Pcca, UniProt Q91ZA3, EC 6.4.1.3
  propanoyl-CoA + hydrogencarbonate + ATP => (S)-methylmalonyl-CoA + ADP + phosphate + H(+) [RHEA:23720]
  butanoyl-CoA + hydrogencarbonate + ATP => (2S)-ethylmalonyl-CoA + ADP + phosphate + H(+) [RHEA:59520]
  Cofactors: Mg(2+), Mn(2+), biotin
  Location: Mitochondrion matrix
  Evidence for the pathway: by similarity
Step 1 of 3: Propionyl-CoA carboxylase beta chain, mitochondrial, gene Pccb, UniProt Q99MN9, EC 6.4.1.3
  propanoyl-CoA + hydrogencarbonate + ATP => (S)-methylmalonyl-CoA + ADP + phosphate + H(+) [RHEA:23720]
  butanoyl-CoA + hydrogencarbonate + ATP => (2S)-ethylmalonyl-CoA + ADP + phosphate + H(+) [RHEA:59520]
  Location: Mitochondrion matrix
  Function: This is one of the 2 subunits of the biotin-dependent propionyl-CoA carboxylase (PCC), a mitochondrial enzyme involved in the catabolism of odd chain fatty acids, branched-chain amino acids isoleucine, threonine, methionine, and valine and other metabolites. Propionyl-CoA carboxylase catalyzes the carboxylation of propionyl-CoA/propanoyl-CoA to D-methylmalonyl-CoA/(S)-methylmalonyl-CoA (By similarity). Within the holoenzyme, the alpha subunit catalyzes the ATP-dependent carboxylation of the biotin carried by the biotin carboxyl carrier (BCC) domain, while the beta subunit then transfers the carboxyl group from carboxylated biotin to propionyl-CoA (By similarity). Propionyl-CoA carboxylase also significantly acts on butyryl-CoA/butanoyl-CoA, which is converted to ethylmalonyl-CoA/(2S)-ethylmalonyl-CoA (By similarity). Other alternative minor substrates include (2E)-butenoyl-CoA/crotonoyl-CoA (By similarity).
  Evidence for the pathway: by similarity

Pathway: propanoyl-CoA degradation (metabolic intermediate metabolism) in Mus musculus (Mouse).
